# AGTR2-BDKRB2 complex

Organism: Homo sapiens
Source: CORUM
Cell line: HEK293FT cells
Purification: bioluminescence resonance energy transfer
Reference: PMID 35721749

The angiotensin type 2 (AT2) receptor and the bradykinin type 2 (B2) receptor are G protein-coupled receptors (GPCRs) that have major roles in the cardiovascular system. The Receptor-HIT assay showed that G(alpha)q, GRK2 and beta-arrestin2 recruitment proximal to AT2 receptors only occurred upon B2 receptor coexpression and activation, all of which is indicative of AT2-B2 receptor heteromerization. Specific coupling of the B2 receptor with the G(alpha)z protein was observed, and this was found only in cells coexpressing both receptors and stimulated with bradykinin. The recruitment of G(alpha)z, G(alpha)q, GRK2 and beta-arrestin2 was inhibited by B2 receptor but not AT2 receptor antagonism, indicating the importance of B2 receptor activation within AT2-B2 heteromers. The data demonstrate functional interaction between the AT2 receptor and B2 receptor in HEK293FT cells, resulting in novel pharmacology for both receptors with regard to G(alpha)q/GRK2/beta-arrestin2 recruitment (AT2 receptor) and G(alpha)z protein coupling (B2 receptor) (PMID: 35721749).

Subunits (2):
- BDKRB2 (bradykinin receptor B2): B2 bradykinin receptor
- AGTR2 (angiotensin II receptor type 2): Type-2 angiotensin II receptor

Functions: G protein-coupled receptor signaling pathway; angiotensin-activated signaling pathway
Drugs: The AT2 receptor antagonist PD 123319 did not inhibit coupling of mGsq to AT2-B2 heteromers. In contrast, the B2 receptor antagonist icatibant was able to significantly reduce the level of mGsq recruitment, indicating the requirement of B2 receptor activation for G(alpha)q coupling (PMID: 35721749).
